Schematic illustration of a proposed model for the different responses of early NO production and its effects on the defense response of rice to water stress
Nitric oxide synthase-mediated early nitric oxide burst alleviates water stress-induced oxidative damage in ammonium-supplied rice roots. Xiaochuang Cao, et al. BMC Plant Biol. 2019;19:108. PMC6425712, F7

Schematic illustration of a proposed model for the different responses of early NO production and its effects on the defense response of rice to water stress. In the roots of NH4+-supplied rice, the NOS-mediated early NO burst (3 h) significantly enhanced plant antioxidant defense by reducing ROS accumulation and enhancing antioxidant enzyme activity; the relative lower NO production after 24 h of water stress in comparison to NO3−-supplied rice also helped maintaining the redox balance in root cells, thus enhancing their drought tolerance. In the roots of NO3−-supplied rice, ROS accumulation and oxidative damage induced by 3 h of water stress were significantly higher than that in NH4+-supplied rice. High NO accumulation in the NO3−-treated roots likely caused the nitrosative stress at 24 h of water stress. A combined effect of oxidative and nitrification stresses might have led to the weak resistance to water stress in NO3−-supplied rice. NR, nitrate reductase. Red arrows represent increase; green arrows represent decrease. Black solid arrows represent defined pathways, dotted arrows represent undefined pathway

Candidate Homo sapiens genes, from OCR of the figure and alias matching: NOS2, NOS3, NOS1
